MNXR186673: reaction in the MetaNetX namespace

Reaction: Adjacent-pyrimidine-dimer-in-DNA (MNXM1101070) + hn (MNXM162292) = two adjacent pyrimidine nucleosides in DNA (MNXM11419)
Not balanced or not checked.
Compounds:
- Adjacent-pyrimidine-dimer-in-DNA (MNXM1101070; seedM:cpd36719)
- hn (MNXM162292; keggC:C00205)
- two adjacent pyrimidine nucleosides in DNA (MNXM11419; metacycM:DNA-Adjacent-Pyrimidines)

The same reaction in each source database:
- ModelSEED rxn46072: hn + Adjacent-pyrimidine-dimer-in-DNA = DNA-Adjacent-Pyrimidines
